Participants:
- holo-[LYS2 peptidyl-carrier protein]: GENERIC:11710; reactive part O-(pantetheine-4'-phosphoryl)-L-serine residue (CHEBI:64479)
- (S)-2-amino-6-oxohexanoate [L-allysine zwitterion]: CHEBI:58321; formula C6H11NO3, charge 0; SMILES [NH3+][C@@H](CCCC=O)C(=O)[O-]
- NADP(+) [NADP(3−)]: CHEBI:58349; formula C21H25N7O17P3, charge -3; SMILES NC(=O)c1ccc[n+]([C@@H]2O[C@H](COP(=O)([O-])OP(=O)([O-])OC[C@H]3O[C@@H](n4cnc5c(N)ncnc54)[C@H](OP(=O)([O-])[O-])[C@@H]3O)[C@@H](O)[C@H]2O)c1
- L-2-aminoadipyl-[LYS2 peptidyl-carrier protein]: GENERIC:11711; reactive part O-(S-L-2-aminoadipylpantetheine-4'-phosphoryl)-L-serine residue (CHEBI:87131)
- NADPH [NADPH(4−)]: CHEBI:57783; formula C21H26N7O17P3, charge -4; SMILES NC(=O)C1=CN([C@@H]2O[C@H](COP(=O)([O-])OP(=O)([O-])OC[C@H]3O[C@@H](n4cnc5c(N)ncnc54)[C@H](OP(=O)([O-])[O-])[C@@H]3O)[C@@H](O)[C@H]2O)C=CC1
- H(+) [hydron]: CHEBI:15378; formula H, charge 1; SMILES [H+]
Reaction SMILES (left to right): *N[C@@H](COP(=O)([O-])OCC(C)(C)[C@@H](O)C(=O)NCCC(=O)NCCS)C(*)=O.[H]C(=O)CCC[C@H]([NH3+])C(=O)[O-].NC(=O)C1=CC=C[N+]([C@@H]2O[C@H](COP(=O)([O-])OP(=O)([O-])OC[C@H]3O[C@@H](N4C=NC5=C4N=CN=C5N)[C@H](OP(=O)([O-])[O-])[C@@H]3O)[C@@H](O)[C@H]2O)=C1>>*N[C@@H](COP(=O)([O-])OCC(C)(C)[C@@H](O)C(=O)NCCC(=O)NCCSC(=O)CCC[C@H]([NH3+])C(=O)[O-])C(*)=O.NC(=O)C1=CN([C@@H]2O[C@H](COP(=O)([O-])OP(=O)([O-])OC[C@H]3O[C@@H](N4C=NC5=C4N=CN=C5N)[C@H](OP(=O)([O-])[O-])[C@@H]3O)[C@@H](O)[C@H]2O)C=CC1.[H+]
Status: approved, chemically balanced.

Literature: PMID:10320345

These participants make up RHEA:46944: holo-[LYS2 peptidyl-carrier protein] + (S)-2-amino-6-oxohexanoate + NADP(+) = L-2-aminoadipyl-[LYS2 peptidyl-carrier protein] + NADPH + H(+)
Cross-references: MetaCyc RXN-16758
Comment: RHEA:46944 part of RHEA:46936
